Pathophysiological signaling pathway of high peroxynitrite
Modulation of myocardial contraction by peroxynitrite. Mark J. Kohr, et al. Front Physiol. 2012;3:468. PMC3520483, F2

Pathophysiological signaling pathway of high peroxynitrite. This is a diagrammatic representation of high peroxynitrite signaling and various proposed end targets within the cardiomyocyte. The endogenous production of high levels of peroxynitrite can occur via NOS2/NADPH oxidase/xanthine oxidase.
